Organism: Helicobacter pylori (strain P12)

Sub-pathway: (R)-pantoate from 3-methyl-2-oxobutanoate
Step 1 of 2: 3-methyl-2-oxobutanoate hydroxymethyltransferase, gene panB (HPP12_0386), UniProt B6JKW5, EC 2.1.2.11
  (6R)-5,10-methylene-5,6,7,8-tetrahydrofolate + 3-methyl-2-oxobutanoate + H2O = 2-dehydropantoate + (6S)-5,6,7,8-tetrahydrofolate [RHEA:11824]
  Cofactors: Mg(2+)
  Location: Cytoplasm
  Function: Catalyzes the reversible reaction in which hydroxymethyl group from 5,10-methylenetetrahydrofolate is transferred onto alpha-ketoisovalerate to form ketopantoate.
  Evidence for the pathway: by sequence model

Sub-pathway: beta-alanine from L-aspartate
Step 1 of 1: Aspartate 1-decarboxylase, gene panD (HPP12_0030), UniProt B6JPC9, EC 4.1.1.11
  L-aspartate + H(+) = beta-alanine + CO2 [RHEA:19497]
  Cofactors: pyruvate
  Location: Cytoplasm
  Function: Catalyzes the pyruvoyl-dependent decarboxylation of aspartate to produce beta-alanine.
  Evidence for the pathway: by sequence model

Sub-pathway: (R)-pantothenate from (R)-pantoate and beta-alanine
Step 1 of 1: Pantothenate synthetase, gene panC (HPP12_0006), UniProt B6JPA5, EC 6.3.2.1
  (R)-pantoate + beta-alanine + ATP = (R)-pantothenate + AMP + diphosphate + H(+) [RHEA:10912]
  Location: Cytoplasm
  Evidence for the pathway: by sequence model

Pathway: (R)-pantothenate biosynthesis (cofactor biosynthesis) in Helicobacter pylori (strain P12).
